MNXR187080: reaction in the MetaNetX namespace

Reaction: iodide + RH + H2O2 = Iodides + 2 H2O
Not balanced or not checked.
Compounds:
- iodide (MNXM1371248; chebi:16382), I, charge -1, SMILES [I-]
- RH (MNXM730255; seedM:cpd11855), *, charge 0, SMILES [*]
- H2O2 (MNXM732620; chebi:16240), H2O2, charge 0, SMILES [H]OO[H]
- Iodides (MNXM729251; seedM:cpd27313), I*, charge 0, SMILES [*]I
- H2O (WATER; mnx:WATER), H2O, charge 0, SMILES [H]O[H]

The same reaction in each source database:
- ModelSEED rxn46793: H2O2 + H+ + I- + RH = 2 H2O + Iodides
